UBXN1: pathway-derived functional interactions
Reactome functional interaction network. Organism: Homo sapiens.

UBXN1 acts on [catalysis] RPS27A, UBA52, UBB, UBC.
UBXN1 is functionally linked, without direction, to [same complex, shared input] BARD1, BRCA1.
UBXN1 is functionally linked, without direction, to [same complex] AMFR, DERL1, NGLY1, PSMC1, RAD23B, VCP.